Erythropoietin
Homo sapiens, Comparative Toxicogenomics Database, MeSH D004921

Erythropoietin results in increased expression of protein:
- NRF1, SOD2 (PMID 28456571)

Interactions in context:
- Erythropoietin inhibits the reaction [Doxorubicin results in decreased expression of COX4I1 protein] (PMID 28456571)
- Erythropoietin inhibits the reaction [Doxorubicin results in decreased expression of CS protein] (PMID 28456571)
- Erythropoietin inhibits the reaction [Doxorubicin results in decreased expression of NRF1 protein] (PMID 28456571)
- SIRT1 protein affects the reaction [Erythropoietin inhibits the reaction [Doxorubicin results in decreased expression of NRF1 protein]] (PMID 28456571)
- Erythropoietin inhibits the reaction [Doxorubicin results in decreased expression of and results in increased acetylation of PPARGC1A protein] (PMID 28456571)
- SIRT1 protein affects the reaction [Erythropoietin inhibits the reaction [Doxorubicin results in decreased expression of PPARGC1A protein]] (PMID 28456571)
- Erythropoietin inhibits the reaction [Doxorubicin results in decreased expression of and results in decreased activity of SIRT1 protein] (PMID 28456571)
- Erythropoietin results in increased expression of and results in increased activity of SIRT1 protein (PMID 28456571)
- SIRT1 protein affects the reaction [Erythropoietin inhibits the reaction [Doxorubicin results in decreased expression of TFAM protein]] (PMID 28456571)
- SIRT1 protein affects the reaction [Erythropoietin inhibits the reaction [Doxorubicin results in decreased expression of VDAC1 protein]] (PMID 28456571)
- Erythropoietin inhibits the reaction [Doxorubicin results in decreased expression of SOD2 protein] (PMID 28456571)
- Erythropoietin inhibits the reaction [Doxorubicin results in decreased expression of TFAM protein] (PMID 28456571)
- Erythropoietin inhibits the reaction [Doxorubicin results in decreased expression of VDAC1 protein] (PMID 28456571)

Effects on cell and tissue processes:
- Erythropoietin inhibits the reaction [Doxorubicin results in decreased ATP biosynthetic process], in Myocytes, Cardiac, Cell Line, Mitochondria (PMID 28456571)
- SIRT1 protein affects the reaction [Erythropoietin inhibits the reaction [Doxorubicin results in decreased ATP biosynthetic process]], in Myocytes, Cardiac, Cell Line, Mitochondria (PMID 28456571)
- Erythropoietin inhibits the reaction [Doxorubicin results in increased cell death], in Myocytes, Cardiac, Cell Line (PMID 28456571)
- Erythropoietin results in increased mitochondrial DNA replication, in Myocytes, Cardiac, Cell Line (PMID 28456571)
- Erythropoietin inhibits the reaction [Doxorubicin results in increased reactive oxygen species biosynthetic process], in Myocytes, Cardiac, Cell Line, Mitochondria (PMID 28456571)
- Erythropoietin inhibits the reaction [Doxorubicin affects regulation of mitochondrial membrane potential], in Myocytes, Cardiac, Cell Line (PMID 28456571)
- SIRT1 protein affects the reaction [Erythropoietin inhibits the reaction [Doxorubicin affects regulation of mitochondrial membrane potential]], in Myocytes, Cardiac, Cell Line (PMID 28456571)
- Erythropoietin inhibits the reaction [Doxorubicin results in increased superoxide anion generation], in Myocytes, Cardiac, Cell Line, Mitochondria (PMID 28456571)
- SIRT1 protein affects the reaction [Erythropoietin inhibits the reaction [Doxorubicin results in increased superoxide anion generation]], in Myocytes, Cardiac, Cell Line, Mitochondria (PMID 28456571)
